Pathway figure: Schematic diagram to quickly understand SGA biosynthesis pathway before and after discovery of GAME15
Paper: Decoding steroid-derived metabolite engineering in Solanum. Farah Kanwal, et al. Hortic Res. 2025 Oct;12(10). PMC12537015, F1

Caption: Schematic diagram to quickly understand SGA biosynthesis pathway before and after discovery of GAME15. A) Pathway of cholesterol formation from glucose through glycolysis, cytosolic isoprenoid mevalonate pathway and the cycloartenol pathway. B) Common pathway of cholesterol transformation initiation to steroidal alkaloid formation through multiple hydroxylation by GAME6, GAME8 and GAME11 to from furostanol-aglycone scaffold enzyme. C) Furostanol-aglycone converts into STS or D) Specie-specific conversion of Furostanol-aglycone to SGAs through GAME4, GAME11 and GAME25. E) Role of GAME15 as scaffold protein to form complex with GAME6, GAME8, and GAME11. F) GAME15 function as a glucuronosyltransferase by adding glucuronic acid to cholesterol
